Ongoing Clinical Trials in Aging-Related Tissue Fibrosis and New Findings Related to AhR Pathways
Ongoing Clinical Trials in Aging-Related Tissue Fibrosis and New Findings Related to AhR Pathways. Hang-Xing Yu, et al. Aging Dis. 2022 Jun;13(3):732-752. PMC9116921, F2

The crosstalk among AhR and other signalling pathways in tissue fibrosis. Both L-Kyn and KynA can activate AhR, and AhR is translocated to the nucleus upon interaction with a ligand, leading to AhR-sensitive transcription and fibrosis development. In addition to canonical AhR signalling, AhR also interacts with other pathways. TGF-β/Smad and Wnt/β-catenin signalling are other core pathways of fibrosis progression that play pivotal roles in renal fibrosis, idiopathic pulmonary fibrosis, hepatic fibrosis and cardiac fibrosis. AhR not only attenuates lung fibrosis by inducing Smad4 degradation in the proteasome but also alleviates hepatic fibrosis by disrupting the interaction of Smad3 and β-catenin. GSK3β is an inhibitor of β-catenin, and AhR may also inhibit lung fibrosis by maintaining GSK3β in an active form. Serotonin is a dedicated contributor to cardiac fibrosis and pulmonary fibrosis by activating the TGF-β signalling pathway. Moreover, it also enhances β-catenin signalling by inhibiting GSK3β. Inflammation also contributes greatly to fibrogenesis, and AhR activated by FICZ improves acute kidney injury by inhibiting NF-κB. Furthermore, AhR has been proven to suppress fibrosis by activating MMP-1/MMP-3 in fibroblasts, but whether it has a similar effect on ageing-related fibrosis remains to be determined. ARNT: aryl hydrocarbon receptor nuclear translocator; DRE: dioxin response element; ERK: extracellular signal-related kinase; Jab: Jun-activation domain binding protein; KynA: kynurenic acid; Kyn: kynurenine; LAT1: L-type amino acid transporter 1; L-Kyn: L-kynurenine; L-Trp: L-tryptophan; NOX: nicotinamide adenine dinucleotide phosphate oxidase; SARA: Smad anchor for receptor activation.

Candidate Homo sapiens genes, from OCR of the figure and alias matching: AHR, TGFBR1, SMAD2, SMAD3, SMAD4, GSK3B, CTNNB1, SIRT1, SIRT3
